# Tibulizumab (USAN/INN)
KEGG drug D11127

Properties:
  Formula: C8934H13698N2398O2808S56
  Exact mass: 201296.715
  Mol weight: 201420.3777
  Type: Peptide
  Sequence: (Heavy chain) QVQLQQWGAG LLKPSETLSL TCAVYGGSFS GYYWSWIRQP PGKGLEWIGE INHSGSTNYN PSLKSRVTIS VDTSKNQFSL KLSSVTAADT AVYYCARGYY DILTGYYYYF DYWGQGTLVT VSSASTKGPS VFPLAPCSRS TSESTAALGC LVKDYFPEPV TVSWNSGALT SGVHTFPAVL QSSGLYSLSS VVTVPSSSLG TKTYTCNVDH KPSNTKVDKR VESKYGPPCP PCPAPEFLGG PSVFLFPPKP KDTLMISRTP EVTCVVVDVS QEDPEVQFNW YVDGVEVHNA KTKPREEQFN STYRVVSVLT VLHQDWLNGK EYKCKVSNKG LPSSIEKTIS KAKGQPREPQ VYTLPPSQEE MTKNQVSLTC LVKGFYPSDI AVEWESNGQP ENNYKTTPPV LDSDGSFFLY SRLTVDKSRW QEGNVFSCSV MHEALHNHYT QKSLSLSPGG GGSGGGGTGG GGSQVQLVQS GAEVKKPGSS VKVSCKASGY KFTDYHIHWV RQAPGQCLEW MGVINPTYGT TDYNQRFKGR VTITADESTS TAYMELSSLR SEDTAVYYCA RYDYFTGTGV YWGQGTLVTV SSGGGGSGGG GSGGGGSGGG GSDIVMTQTP LSLSVTPGQP ASISCRSSRS LVHSRGETYL HWYLQKPGQS PQLLIYKVSN RFIGVPDRFS GSGSGTDFTL KISRVEAEDV GVYYCSQSTH LPFTFGCGTK LEIK (Light chain) EIVLTQSPAT LSLSPGERAT LSCRASQSVS RYLAWYQQKP GQAPRLLIYD ASNRATGIPA RFSGSGSGTD STLTISSLEP EDFAVYYCQQ RSNWPRTFGQ GTKVEIKRTV AAPSVFIFPP SDEQLKSGTA SVVCLLNNFY PREAKVQWKV 1DNALQSGNSQ ESVTEQDSKD STYSLSNTLT LSKADYEKHK VYACEVTHQG LSSPVTKSFN RGEC (Disulfide bridge: H22-H95, H137-L214, H150-H206, H229-H'229, H232-H'232, H264-H324, H370-H428, H485-H559, H507-H707, H625-H695, H'22-H'95, H'137-L'214, H'150-H'206, H'264-H'324, H'370-H'428, H'485-H'559, H'507-H'707, H'625-H'695, L23-L88, L134-L194, L'23-L'194)

Efficacy:
  Immunomodulator

Targets:
  TNFSF13B (BAFF, CD257)
  IL17A

Pathways of the targets:
  Cytokine-cytokine receptor interaction (hsa04060)
  NF-kappa B signaling pathway (hsa04064)
  IL-17 signaling pathway (hsa04657)

Classification:
  Target-based classification of drugs > Cytokines and receptors > Cytokines > Interleukins > IL17A
  Target-based classification of drugs > Cytokines and receptors > Cytokines > Tumor necrosis factors > TNFSF13B (BAFF, CD257)

Comment:
  Monoclonal antibody
  Treatment of autoimmune disorders

Cross-references:
  CAS: 1849636-24-3
  PubChem: 376219051
